EC 6.2.1.6: glutarate--CoA ligase

Reaction catalysed:
- glutarate + ATP + CoA = glutaryl-CoA + ADP + phosphate
Other names: glutaryl-CoA synthetase
Comments:
- GTP or ITP can act instead of ATP.
Class: Ligases (EC 6.-.-.-) > Forming carbon-sulfur bonds (EC 6.2.-.-) > Acid--thiol ligases (EC 6.2.1.-)
Rhea reactions: glutarate + ATP + CoA = glutaryl-CoA + ADP + phosphate (RHEA:14169)
